Dephospho-CoA (cpd00655) in ModelSEED biochemistry

formula C21H33N7O13P2S, charge -2, mass 685.0; SMILES CC(C)(COP(=O)([O-])OP(=O)([O-])OC[C@H]1O[C@@H](n2cnc3c(N)ncnc32)[C@H](O)[C@@H]1O)[C@@H](O)C(=O)NCCC(=O)NCCS; InChIKey KDTSHFARGAKYJN-IBOSZNHHSA-L

Synonyms: 3'-Dephospho-CoA; 3'-dephospho-CoA; 3-dephospho-CoA; Dephosphocoenzyme A; adenosine 5'-{3-[(3R)-3-hydroxy-2,2-dimethyl-4-oxo-4-({3-oxo-3-[(2-sulfanylethyl)amino]propyl}amino)butyl] diphosphate}; dephosphocoenzyme A

KEGG C00882; MetaCyc DEPHOSPHO-COA; ChEBI 57328; BiGG dpcoa

Formed in:
- ATP + H+ + Phosphopantetheine <=> PPi + Dephospho-CoA (rxn02175, EC 2.7.7.3)
- 2 H+ [outside] + Dephospho-CoA [outside] <=> 2 H+ [inside] + Dephospho-CoA [inside] (rxn13781)
- CoA [inside] + Dephospho-CoA [inside] <=> CoA [outside] + Dephospho-CoA [outside] (rxn38802)
- H2O + a 5'-end CoA-ribonucleoside in mRNA <=> H+ + Dephospho-CoA + a 5'-end phospho-ribonucleoside in mRNA (rxn56329)
Consumed in:
- ATP + Dephospho-CoA <=> ADP + CoA + H+ (rxn00100, EC 2.7.1.24)
- H2O + Dephospho-CoA => AMP + 2 H+ + Phosphopantetheine (rxn02176, EC 3.6.1.9)
- ATP + Dephospho-CoA <=> Adenine + 2'-(5''-triphosphoribosyl)-3'-dephospho-CoA (rxn09320, EC 2.4.2.52, 2.7.8.25)
- GTP + Dephospho-CoA <=> CoA + GDP + H+ (rxn54998)